Valine, leucine and isoleucine degradation in Escherichia coli
Subsystem of Escherichia_coli_MG1655_HMOs (BioModels MODEL2405300001), a genome-scale metabolic model of Escherichia coli. It holds 8 reactions and 6 genes.
The model assigns no subsystems; reactions are grouped by the KEGG pathway of their KEGG reaction, so a group may be only a fragment of its pathway.

reaction | equation | compartment | EC | gene rule | PMID
Methylmalonyl-CoA mutase | Succinyl-CoA -> (R)-Methylmalonyl-CoA | cytosol | 5.4.99.2 | NP_417392.1 | -
Methylmalonyl-CoA epimerase | (R)-Methylmalonyl-CoA <-> (S)-Methylmalonyl-CoA | cytosol | 5.1.99.1 | - | -
(S)-Methylmalonate semialdehyde:NAD+ oxidoreductase (CoA-propanoylating) | CoA + (S)-Methylmalonate semialdehyde + NAD+ -> CO2 + NADH + Propanoyl-CoA | cytosol | 1.2.1.27 | - | -
Acetyl-CoA C-acetyltransferase | 2 Acetyl-CoA <-> Acetoacetyl-CoA + CoA | cytosol | 2.3.1.9 | NP_416728.1 or NP_416844.1 or YP_026272.1 | -
3-ketoacyl-CoA thiolase | Acetoacetyl-CoA + CoA -> 2 Acetyl-CoA | cytosol | 2.3.1.9 | NP_416844.1 or YP_026272.1 | -
Isoleucine transaminase | 2-Oxoglutarate + L-Isoleucine <-> (S)-3-Methyl-2-oxopentanoate + L-Glutamate | cytosol | 2.6.1.42 | YP_026247.1 | -
Leucine transaminase (irreversible) | 4-Methyl-2-oxopentanoate + L-Glutamate -> 2-Oxoglutarate + L-Leucine | cytosol | 2.6.1.42, 2.6.1.6, 2.6.1.67 | NP_418478.1 or YP_026247.1 | -
Valine transaminase | 2-Oxoglutarate + L-Valine <-> 3-Methyl-2-oxobutanoate + L-Glutamate | cytosol | 2.6.1.42, 2.6.1.6 | YP_026247.1 | -

Genes: NP_416728.1, NP_416844.1, YP_026272.1, YP_026247.1, NP_418478.1, NP_417392.1